Relations of Homo sapiens androsterone in Recon X, through Pathway Commons
Pathway Commons derived these pairs by rule from the database's reactions. Any PMIDs belong to those reactions, and may not test the pair.

androsterone is produced from 5alpha-androstane-3,17-dione [PMID 7650035, 14643063]; androsterone sulfate [PMID 2969800].
androsterone is used to produce 16alpha-hydroxydehydroepiandrosterone [PMID 14643063]; 5alpha-androstane-3,17-dione [PMID 7650035, 14643063]; UDP(3-) [PMID 9295054, 11300766, 14643063, 15117964]; androsterone 3-glucosiduronic acid [PMID 9295054, 11300766, 14643063, 15117964]; androsterone sulfate [PMID 2969800].
androsterone reacts with UDP-alpha-D-glucuronate(3-) [PMID 9295054, 11300766, 14643063, 15117964]; sulfate [PMID 2969800].